Pathway figure: Comparison of cell communication and signaling pathway between pig and human
Paper: Endothelial cell heterogeneity and microglia regulons revealed by a pig cell landscape at single-cell level. Fei Wang, et al. Nat Commun. 2022;13:3620. PMC9232580, F5

Caption: a Comparison of cell–cell communication of VEGF signaling pathway in liver, heart, and kidney. b Comparison of cell–cell communication of PDGF signaling pathway in liver, heart, and kidney. Source data are provided as a Source Data file.
